Pathway: gluconeogenesis
Organism: Streptococcus thermophilus (strain CNRZ 1066)

Class: Carbohydrate biosynthesis

Member: Glucose-6-phosphate isomerase, gene pgi (str0194), UniProt Q5M1N9, EC 5.3.1.9
  alpha-D-glucose 6-phosphate = beta-D-fructose 6-phosphate [RHEA:11816]
  Location: Cytoplasm
  Evidence for the pathway: by sequence model
Member: Triosephosphate isomerase, gene tpiA (str0488), UniProt Q5M100, EC 5.3.1.1
  D-glyceraldehyde 3-phosphate = dihydroxyacetone phosphate [RHEA:18585]
  Location: Cytoplasm
  Function: Involved in the gluconeogenesis. Catalyzes stereospecifically the conversion of dihydroxyacetone phosphate (DHAP) to D-glyceraldehyde-3-phosphate (G3P).
  Evidence for the pathway: by sequence model
